RAB3IP: innate immunity interactions
Curated in InnateDB. Organism: Homo sapiens.

- ZC3H3 interacts with RAB3IP (physical association). anti bait coimmunoprecipitation, epithelial cell, embryonic kidney cell line, PMID 26186194